Curated chemical-gene interactions, Comparative Toxicogenomics Database
Organism: Mus musculus

The compound analog results in decreased activity of protein:
- Ache, Bche, Ces1c (PMID 22209767)

The compound results in decreased activity of protein:
- Ache (PMID 28078916)
- Bche (PMID 29772260)

Interactions in context:
- 1-(4-carbamoylpyridinium)-4-(4-hydroxyiminomethylpyridinium)but-2-ene inhibits the reaction [the compound results in decreased activity of ACHE protein] (PMID 29772260)
- 1-bromo-2,5-bis(4-hydroxystyryl)benzene inhibits the reaction [the compound results in decreased activity of ACHE protein] (PMID 29772260)
- HNK-102 inhibits the reaction [the compound results in decreased activity of ACHE protein] (PMID 28078916)
- K075 compound inhibits the reaction [the compound results in decreased activity of ACHE protein] (PMID 29772260)
- K117 compound inhibits the reaction [the compound results in decreased activity of ACHE protein] (PMID 29772260)
- K127 compound inhibits the reaction [the compound results in decreased activity of ACHE protein] (PMID 29772260)
- pralidoxime inhibits the reaction [the compound results in decreased activity of ACHE protein] (PMID 29772260)
- the compound binds to and results in decreased activity of ACHE protein (PMID 29772260)
- 1-(4-carbamoylpyridinium)-4-(4-hydroxyiminomethylpyridinium)but-2-ene inhibits the reaction [the compound results in decreased activity of BCHE protein] (PMID 29772260)
- K075 compound inhibits the reaction [the compound results in decreased activity of BCHE protein] (PMID 29772260)
- K117 compound inhibits the reaction [the compound results in decreased activity of BCHE protein] (PMID 29772260)
- K127 compound inhibits the reaction [the compound results in decreased activity of BCHE protein] (PMID 29772260)

Effects on cell and tissue processes:
- Atropine affects the reaction [the compound affects behavior] (PMID 33517499)
- [Obidoxime Chloride co-treated with Atropine] affects the reaction [the compound affects behavior] (PMID 33517499)
- the compound affects behavior (PMID 33517499)

Compound: tabun (MeSH C009374)
